Xylose
Bos taurus, Comparative Toxicogenomics Database, MeSH D014994

Interactions in context:
- GUSB protein results in increased hydrolysis of Xylose (PMID 14701853)
